# 1-(1-Alkenyl)-sn-glycero-3-phosphocholine
KEGG compound C04517
Also called: 1-Alkenyl-sn-glycero-3-phosphocholine; 1-Alkenylglycerophosphocholine; 1-O-Alk-1-enyl-glycero-3-phosphocholine

[Properties]
  Formula: C10H22NO6PR

[Reactions]
  1-(1-Alkenyl)-sn-glycero-3-phosphocholine + H2O <=> Aldehyde + sn-Glycero-3-phosphocholine (R02745, EC 3.3.2.2)
  Plasmenylcholine + H2O <=> 1-(1-Alkenyl)-sn-glycero-3-phosphocholine + Fatty acid (R03107, EC 3.1.1.4)
  Acyl-CoA + 1-(1-Alkenyl)-sn-glycero-3-phosphocholine <=> CoA + Plasmenylcholine (R03109, EC 2.3.1.25)

[Pathways]
  Ether lipid metabolism (map00565)

[Classification]
  Lipids > GP  Glycerophospholipids > GP01 Glycerophosphocholines > GP0107 1Z-alkenylglycerophosphocholines

[Comment]
  Generic compound in reaction hierarchy

[Cross-references]
  PubChem: 7130
